Ursolic Acid
Caenorhabditis elegans, Comparative Toxicogenomics Database, MeSH D000097245

Effects on cell and tissue processes:
- [Ursolic Acid results in decreased cellular response to toxic substance] which results in decreased expression of CIAO-2B protein, in Tissues (PMID 34902447)
- [Ursolic Acid results in decreased cellular response to toxic substance] which results in decreased expression of CSN-4 protein, in Tissues (PMID 34902447)
- [Ursolic Acid results in decreased cellular response to toxic substance] which results in decreased expression of F08G2.4 protein, in Tissues (PMID 34902447)
- [Ursolic Acid results in decreased cellular response to toxic substance] which results in decreased expression of K10B3.5 protein, in Tissues (PMID 34902447)
- [Ursolic Acid results in decreased cellular response to toxic substance] which results in decreased expression of R144.13 protein, in Tissues (PMID 34902447)
- [Ursolic Acid results in decreased cellular response to toxic substance] which results in decreased expression of RPS-4 protein, in Tissues (PMID 34902447)
- [Ursolic Acid results in decreased cellular response to toxic substance] which results in decreased expression of T16H12.2 protein, in Tissues (PMID 34902447)
- [Ursolic Acid results in decreased cellular response to toxic substance] which results in decreased expression of T17H7.7 protein, in Tissues (PMID 34902447)
- [Ursolic Acid results in decreased cellular response to toxic substance] which results in decreased expression of TTR-54 protein, in Tissues (PMID 34902447)
- [Ursolic Acid results in decreased cellular response to toxic substance] which results in decreased expression of Y38F2AR.10 protein, in Tissues (PMID 34902447)
- [Ursolic Acid results in decreased cellular response to toxic substance] which results in decreased expression of Y47H9C.12 protein, in Tissues (PMID 34902447)
- [Ursolic Acid results in decreased cellular response to toxic substance] which results in decreased expression of Y48E1B.8 protein, in Tissues (PMID 34902447)
- [Ursolic Acid results in decreased cellular response to toxic substance] which results in decreased expression of Y57A10A.3 protein, in Tissues (PMID 34902447)
- [Ursolic Acid results in decreased cellular response to toxic substance] which results in decreased expression of Y59C2A.2 protein, in Tissues (PMID 34902447)
- [Ursolic Acid results in decreased cellular response to toxic substance] which results in increased expression of AC8.7 protein, in Tissues (PMID 34902447)
- [Ursolic Acid results in decreased cellular response to toxic substance] which results in increased expression of C04E12.2 protein, in Tissues (PMID 34902447)
- [Ursolic Acid results in decreased cellular response to toxic substance] which results in increased expression of CYP-33D3 protein, in Tissues (PMID 34902447)
- [Ursolic Acid results in decreased cellular response to toxic substance] which results in increased expression of DDL-2 protein, in Tissues (PMID 34902447)
- [Ursolic Acid results in decreased cellular response to toxic substance] which results in increased expression of ELC-1 protein, in Tissues (PMID 34902447)
- [Ursolic Acid results in decreased cellular response to toxic substance] which results in increased expression of F28D9.4 protein, in Tissues (PMID 34902447)
- [Ursolic Acid results in decreased cellular response to toxic substance] which results in increased expression of F45G2.9 protein, in Tissues (PMID 34902447)
- [Ursolic Acid results in decreased cellular response to toxic substance] which results in increased expression of F49E8.8 protein, in Tissues (PMID 34902447)
- [Ursolic Acid results in decreased cellular response to toxic substance] which results in increased expression of FBXC-12 protein, in Tissues (PMID 34902447)
- [Ursolic Acid results in decreased cellular response to toxic substance] which results in increased expression of NSPC-1 protein, in Tissues (PMID 34902447)
- [Ursolic Acid results in decreased cellular response to toxic substance] which results in increased expression of PAS-3 mRNA, in Tissues (PMID 34902447)
- [Ursolic Acid results in decreased cellular response to toxic substance] which results in increased expression of PAS-4 mRNA, in Tissues (PMID 34902447)
- [Ursolic Acid results in decreased cellular response to toxic substance] which results in increased expression of PAS-5 mRNA, in Tissues (PMID 34902447)
- [Ursolic Acid results in decreased cellular response to toxic substance] which results in increased expression of PAS-7 mRNA, in Tissues (PMID 34902447)
- [Ursolic Acid results in decreased cellular response to toxic substance] which results in increased expression of PBS-3 mRNA, in Tissues (PMID 34902447)
- [Ursolic Acid results in decreased cellular response to toxic substance] which results in increased expression of PBS-5 mRNA, in Tissues (PMID 34902447)
- [Ursolic Acid results in decreased cellular response to toxic substance] which results in increased expression of PBS-7 mRNA, in Tissues (PMID 34902447)
- [Ursolic Acid results in decreased cellular response to toxic substance] which results in increased expression of RPN-10 mRNA, in Tissues (PMID 34902447)
- [Ursolic Acid results in decreased cellular response to toxic substance] which results in increased expression of RPN-6.1 mRNA, in Tissues (PMID 34902447)
- [Ursolic Acid results in decreased cellular response to toxic substance] which results in increased expression of RPT-2 mRNA, in Tissues (PMID 34902447)
- [Ursolic Acid results in decreased cellular response to toxic substance] which results in increased expression of RPT-3 protein, in Tissues (PMID 34902447)
- [Ursolic Acid results in decreased cellular response to toxic substance] which results in increased expression of RPT-6 mRNA, in Tissues (PMID 34902447)
- [Ursolic Acid results in decreased cellular response to toxic substance] which results in increased expression of TTR-22 protein, in Tissues (PMID 34902447)
- [Ursolic Acid results in decreased cellular response to toxic substance] which results in increased expression of Y52B11A.11 protein, in Tissues (PMID 34902447)
- [Ursolic Acid results in increased positive regulation of proteasomal protein catabolic process] which results in decreased cellular response to toxic substance, in Tissues (PMID 34902447)
- [benzyloxycarbonylleucyl-leucyl-leucine aldehyde results in decreased cellular response to triterpenoid] which results in decreased susceptibility to Ursolic Acid, in Tissues (PMID 34902447)
- benzyloxycarbonylleucyl-leucyl-leucine aldehyde inhibits the reaction [Ursolic Acid results in increased positive regulation of proteasomal protein catabolic process], in Tissues (PMID 34902447)
- Ursolic Acid results in increased positive regulation of proteasomal protein catabolic process, in Tissues (PMID 34902447)
